MIR518B (Homo sapiens): relations recorded in Comparative Toxicogenomics Database

MIR518B is affected by Resveratrol [PMID 22016468]; benzo[a]pyrene [PMID 27901495]; progesterone [PMID 22950660].